actinorhodin biosynthesis protein ActVIA
KEGG ortholog K14626
Symbol: actVIA

Reactions catalysed:
* (S)-Hemiketal <=> (S)-DNPA + H2O (R09308)

Pathways:
* Biosynthesis of type II polyketide products (map01057)
* Metabolic pathways (map01100)
* Biosynthesis of secondary metabolites (map01110)

Modules:
* Dihydrokalafungin biosynthesis, octaketide => dihydrokalafungin (M00779)

Functional classification:
* KEGG Orthology (KO) > Brite Hierarchies > Protein families: metabolism > Polyketide biosynthesis proteins
* Polyketide biosynthesis proteins > Polyketide tailoring proteins > Others

References:
* Fernandez-Moreno MA et al. DNA sequence and functions of the actVI region of the actinorhodin biosynthetic gene cluster of Streptomyces coelicolor A3(2). J Biol Chem 269:24854-63 (1994) PMID:7929165
* Taguchi T et al. Possible involvement of ActVI-ORFA in transcriptional regulation of actVI tailoring-step genes for actinorhodin biosynthesis. FEMS Microbiol Lett 269:234-9 (2007) doi:10.1111/j.1574-6968.2007.00627.x
